Left side:
- sulfate (outside): CHEBI:16189; formula O4S, charge -2; SMILES O=S(=O)([O-])[O-]
- chloride (inside): CHEBI:17996; formula Cl, charge -1; SMILES [Cl-]
Right side:
- sulfate (inside): CHEBI:16189; formula O4S, charge -2; SMILES O=S(=O)([O-])[O-]
- chloride (outside): CHEBI:17996; formula Cl, charge -1; SMILES [Cl-]
Reaction SMILES (left to right): O=S(=O)([O-])[O-].[Cl-]>>O=S(=O)([O-])[O-].[Cl-]
Status: approved, transport across a membrane, chemically balanced.

Enzymes curated in Swiss-Prot (6 proteins, 6 organisms):
- Danio rerio (Zebrafish) (Brachydanio rerio): slc26a5, Prestin (Q7T2C4; experimental; PMID:17442754)
- Gallus gallus (Chicken): SLC26A5, Prestin (A0FKN5; experimental; PMID:17442754, PMID:24710176)
- Homo sapiens (Human): SLC26A8, Testis anion transporter 1 (Q96RN1; experimental; PMID:11278976, PMID:11834742)
- Bos taurus (Bovine): SLC26A8, Testis anion transporter 1 (A6QNW6; by similarity)
- Macaca fascicularis (Crab-eating macaque) (Cynomolgus monkey): SLC26A8, Testis anion transporter 1 (Q4R445; by similarity)
- Mus musculus (Mouse): Slc26a8, Testis anion transporter 1 (Q8R0C3; by similarity)

Literature: PMID:17442754

These participants make up RHEA:75295: sulfate(out) + chloride(in) = sulfate(in) + chloride(out)
